sult3st2 (ZFIN:ZDB-GENE-030131-1135)
Organism: Danio rerio
Type: Gene Ontology causal activity model

Annotated activities:
- sult3st2 has sulfotransferase activity [direct assay: PMID 18644423]